Phospholipase A2-derived Mediators in Obesity
The Role of Phospholipase A2-derived Mediators in Obesity. Marcia J. Abbott, et al. Drug Discov Today Dis Mech. ;7(3-4):e213-e218. PMC3097474, Figure 2

AdPLA is an adipose specific PLA2 that can produce arachidonic acid (AA) from the sn-2 position of membrane phospholipids. Subsequently, prostaglandin E2 (PGE2) is produced via cyclooxygenase (COX) pathway and acts to suppress lipolysis through Giα-coupled prostaglandin E3 (EP3) to inhibit adenylate cyclase (AC). This model suggests an autocrine-paracrine role of PGE2 in the regulation of lipolysis in adipose tissue.
